RPS6KA5
Bos taurus, iPTMnet

Note: the organism is that of the substrates

Substrates (phosphorylation sites) (1):
- CREB1 (cAMP responsive element binding protein 1): S117 (UniProt); PMID 11752053
